UBQLN2 (Homo sapiens): relations recorded in Comparative Toxicogenomics Database
Pathway Commons computed the links between genes from records about chemicals. Many just mean that two genes share a chemical or a treatment in the cited papers.

UBQLN2 has its expression controlled by FGF2 [PMID 37664457]; TP53 [PMID 19946333].
UBQLN2 has its state changed by OGA.
UBQLN2 is affected by (-)-epigallocatechin 3-gallate [PMID 22079256]; 4,4'-sulfonyldiphenol [PMID 31945527]; benzatropine [PMID 34122009]; benzo[a]pyrene [PMID 27901495]; bisphenol A [PMID 37567409, 37664457]; doxorubicin [PMID 29803840]; enzyme inhibitor [PMID 23301498]; ivermectin [PMID 32959892]; paracetamol [PMID 26690555]; potassium chromate [PMID 22079256]; resorcinol [PMID 22623647]; tebufenpyrad [PMID 33512557]; temozolomide [PMID 31758290]; theophylline [PMID 16083514]; urethane [PMID 28818685]; valproic acid [PMID 24849673, 25979313].